NTAQ1 (Homo sapiens): relations recorded in HumanCyc
The pairs below are inferred automatically from reactions and complexes. Any citations are for those, not for the pair itself.

NTAQ1 catalyses a step that precedes the step catalysed by ATE1 [PMID 19560421, 21276945]; CPS1 [PMID 6249820, 7248316, 19560421]; GLUL [PMID 8551033, 9359847, 19560421]; GMPR [PMID 19560421]; GMPR2 [PMID 19560421]; GNPDA1 [PMID 19560421]; GNPDA2 [PMID 19560421].